Organism: Homo sapiens
EC: 2.1.1.220, 2.1.1.-
Location: Nucleus
General function: Involved in tRNA (adenine-N1-)-methyltransferase activity
Specific function: Catalytic subunit of tRNA (adenine-N(1)-)-methyltransferase, which catalyzes the formation of N(1)-methyladenine at position 58 (m1A58) in initiator methionyl-tRNA.
Domains: GCD14 (PF08704)

Reactions
S-Adenosylmethionine + adenine(58) in tRNA = S-Adenosylhomocysteine + N(1)-methyladenine(58) in tRNA (experimental data)

Associated metabolites
S-Adenosylmethionine; S-Adenosylhomocysteine

Gene Ontology
Cellular component: tRNA (m1A) methyltransferase complex; nucleus
Function: rna methyltransferase activity; trna methyltransferase activity; methyltransferase activity; transferase activity, transferring one-carbon groups; trna (adenine) methyltransferase activity; trna (adenine-n1-)-methyltransferase activity; transferase activity; catalytic activity
Molecular function: tRNA (adenine-N1-)-methyltransferase activity
Process: trna methylation; rna methylation; metabolic process; rna metabolic process; macromolecule metabolic process; cellular macromolecule metabolic process; rna modification

References
PMID 14702039, PMID 15489334, PMID 19690332, PMID 18187866, PMID 12508121, PMID 16043508

Protein: tRNA (adenine(58)-N(1))-methyltransferase catalytic subunit TRMT61A (gene TRMT61A, UniProt Q96FX7, HMDBP09046, locus 14q32); also called tRNA(m1A58)-methyltransferase subunit TRMT61A, tRNA(m1A58)MTase subunit TRMT61A